A KEGG ortholog group

Reactions catalysed:
* D-Glucose 6-phosphate <=> 2-Deoxy-scyllo-inosose + Orthophosphate (R08617)

Pathways:
* Neomycin, kanamycin and gentamicin biosynthesis (map00524)
* Biosynthesis of secondary metabolites (map01110)

Functional classification:
* Enzymes > 4. Lyases > 4.2  Carbon-oxygen lyases > 4.2.3  Acting on phosphates > 4.2.3.124  this ortholog

The ortholog described above: 2-deoxy-scyllo-inosose synthase
KEGG ortholog K13546
Symbol: btrC, neoC, kanC
EC: 4.2.3.124

References:
* Kudo F et al. Extended sequence and functional analysis of the butirosin biosynthetic gene cluster in Bacillus circulans SANK 72073. J Antibiot (Tokyo) 58:373-9 (2005) PMID:16156513 [btrC]
* Kudo F et al. Biosynthesis of 2-deoxystreptamine by three crucial enzymes in Streptomyces fradiae NBRC 12773. J Antibiot (Tokyo) 58:766-74 (2005) PMID:16506694 [neoC]
* Kharel MK et al. A gene cluster for biosynthesis of kanamycin from Streptomyces kanamyceticus: comparison with gentamicin biosynthetic gene cluster. Arch Biochem Biophys 429:204-14 (2004) PMID:15313224 [kanC]
* Kudo F and Eguchi T. Biosynthetic enzymes for the aminoglycosides butirosin and neomycin. Methods Enzymol 459:493-519 (2009) doi:10.1016/S0076-6879(09)04620-5
* Nango E et al. Structure of 2-deoxy-scyllo-inosose synthase, a key enzyme in the biosynthesis of 2-deoxystreptamine-containing aminoglycoside antibiotics, in complex with a mechanism-based inhibitor and NAD+. Proteins 70:517-27 (2008) doi:10.1002/prot.21526
